# cbrA

Organism: Escherichia coli K-12 MG1655
Source: RegulonDB 14.5
Location: 3869377-3870441, forward strand
Promoter sequences: the transcription start is the capital letter

Genes in order:
1. cbrA (b3690): colicin M resistance protein

Transcription units:
- cbrA; activated by DNA-binding transcriptional regulator CreB-phosphorylated. Weak evidence.
- cbrA. Weak evidence, PMID 23421615.
